EC 2.4.1.299: cyanidin 3-O-glucoside 5-O-glucosyltransferase (acyl-glucose) (BRENDA)
Reaction: 1-O-sinapoyl-beta-D-glucose + cyanidin 3-O-beta-D-glucoside = sinapate + cyanidin 3,5-di-O-beta-D-glucoside
Class: Transferases > Glycosyltransferases > Hexosyltransferases
Synonyms: AA5GT, acyl-glucose-dependent anthocyanin 5-O-glucosyltransferase, acyl-glucose-dependent anthocyanin glucosyltransferase, acyl-glucose-dependent glucosyltransferase
MetaCyc pathways: cyanidin diglucoside biosynthesis (acyl-glucose dependent); delphinidin diglucoside biosynthesis (acyl-glucose dependent); pelargonidin diglucoside biosynthesis (acyl-glucose dependent)

Protein:
- carnation; Dianthus caryophyllus [Matsuba 2010]
- varieties Nazareno, Cerezo, Beam Cherry, Xeria and Master; Dianthus caryophyllus [Nishizaki 2011]

Natural substrates and products:
- 1-O-vanilloyl-beta-D-glucose + cyanidin 3-O-beta-D-glucoside -> vanillate + cyanidin 3,5-di-O-beta-D-glucoside; Dianthus caryophyllus [Matsuba 2010]

Substrates and products:
- AA5GT utilizes acyl-glucoses, but not UDP-glucose, as the glucose donor; Dianthus caryophyllus [Nishizaki 2011]
- substrate specificity, overview. AA7GT uses various acyl-glucose molecules, including benzoyl-glucose derivatives (C6-C1-glucoses) and 1-O-beta-hydroxycinnamoyl-glucoses (HCAGs, C6-C3-glucoses) but not flavonoid glucosides (C6-C3-C6-glucoses), as donor substrates, but it shows a strict acceptor preference for anthocyanidin 3-glucoside, 3-galactoside, and 3-malylglucoside and shows no preferences for other flavonoids or phenolic compounds. No activity with 1-O-beta-D-vanillyl-galactose, 4-nitropheny-glucoside, arbutin, salicin, populin, eleutheroside B, phloridzin, glucovanillin, esculin, kaempferol 3-glucoside, kaempferol 7-neohesperidoside, apigenin 7-glucoside, naringenin 7-glucoside, daidzin, indican. And no activity with kaempferol, kaempferol 3-glucoside, apigenin, apigenin 7-glucoside, naringenin, naringenin 7-glucoside, cyanidin, cyanidin 3,5-glucoside, cyanidin 3,7-glucosside, pelargonidin, delphinidin, (+) catechin, (-) epicatechin, 1-naphtol, 2-naphtol, NAA, indole acetic acid, 7-hydroxy-4-methylcoumarin, 7-hydroxy-6-methoxycoumarin, salicylic acid, phloroglucin; Dianthus caryophyllus [Matsuba 2010]
- 1-O-4-coumaroyl-beta-D-glucose + cyanidin 3-O-beta-D-glucoside -> 4-coumarate + cyanidin 3,5-di-O-beta-D-glucoside; Dianthus caryophyllus [Matsuba 2010]
- 1-O-4-hydroxybenzoyl-beta-D-glucose + cyanidin 3-O-beta-D-glucoside -> 4-hydroxybenzoate + cyanidin 3,5-di-O-beta-D-glucoside; Dianthus caryophyllus [Matsuba 2010]
- 1-O-caffeoyl-beta-D-glucose + cyanidin 3-O-beta-D-glucoside -> caffeate + cyanidin 3,5-di-O-beta-D-glucoside; Dianthus caryophyllus [Matsuba 2010]
- 1-O-feruloyl-beta-D-glucose + cyanidin 3-O-beta-D-glucoside -> ferulate + cyanidin 3,5-di-O-beta-D-glucoside (1-O-feruloyl-beta-D-glucose is the best donor substrate); Dianthus caryophyllus [Matsuba 2010]
- 1-O-isovanilloyl-beta-D-glucose + cyanidin 3-O-beta-D-glucoside -> isovanillate + cyanidin 3,5-di-O-beta-D-glucoside; Dianthus caryophyllus [Matsuba 2010]
- 1-O-sinapoyl-beta-D-glucose + cyanidin 3-O-beta-D-glucoside -> sinapate + cyanidin 3,5-di-O-beta-D-glucoside; Dianthus caryophyllus [Matsuba 2010]
- 1-O-vanilloyl-beta-D-glucose + cyanidin 3-O-(6-O-malyl)beta-D-glucoside -> vanillate + cyanidin 3-O-(6-O-malyl)beta-D-glucosyl-5-O-beta-D-glucoside; Dianthus caryophyllus [Matsuba 2010]
- 1-O-vanilloyl-beta-D-glucose + cyanidin 3-O-beta-D-galactoside -> vanillate + cyanidin 3,5-di-O-beta-D-galactoside; Dianthus caryophyllus [Matsuba 2010]
- 1-O-vanilloyl-beta-D-glucose + cyanidin 3-O-beta-D-glucoside -> vanillate + cyanidin 3,5-di-O-beta-D-glucoside (no activity with 1-O-vanilloyl-alpha-D-glucose); Dianthus caryophyllus [Matsuba 2010]
- 1-O-vanilloyl-beta-D-glucose + delphinidin 3-O-beta-D-glucoside -> vanillate + delphinidin 3,5-di-O-beta-D-glucoside; Dianthus caryophyllus [Matsuba 2010]
- 1-O-vanilloyl-beta-D-glucose + pelargonidin 3-O-(6-O-malyl)-beta-D-glucoside -> vanillate + pelargonidin 3-O-(6-O-malyl)-beta-D-glucosyl-5-O-beta-D-glucoside; Dianthus caryophyllus [Matsuba 2010]
- 1-O-vanilloyl-beta-D-glucose + pelargonidin 3-O-beta-D-glucoside -> vanillate + pelargonidin 3,5-di-O-beta-D-glucoside; Dianthus caryophyllus [Matsuba 2010]

KM:
- 0.0065 mM for cyanidin 3-O-beta-D-glucoside (pH 5.0, 30°C, recombinant enzyme); Dianthus caryophyllus [Matsuba 2010]
- 0.013 mM for cyanidin 3-O-beta-D-glucoside (pH 5.0, 30°C, native enzyme); Dianthus caryophyllus [Matsuba 2010]
- 0.0465 mM for 1-O-vanilloyl-beta-D-glucose (pH 5.0, 30°C, native enzyme); Dianthus caryophyllus [Matsuba 2010]
- 0.0519 mM for 1-O-vanilloyl-beta-D-glucose (pH 5.0, 30°C, recombinant enzyme); Dianthus caryophyllus [Matsuba 2010]

kcat:
- 0.01 s-1 for 1-O-vanilloyl-beta-D-glucose (pH 5.0, 30°C, native and recombinant enzyme); Dianthus caryophyllus [Matsuba 2010]
- 0.06 s-1 for cyanidin 3-O-beta-D-glucoside (pH 5.0, 30°C, native enzyme); Dianthus caryophyllus [Matsuba 2010]
- 0.07 s-1 for cyanidin 3-O-beta-D-glucoside (pH 5.0, 30°C, recombinant enzyme); Dianthus caryophyllus [Matsuba 2010]

Function:
- evolution (the enzyme belongs to the glycoside hydrolase family 1, molecular phylogenetic tree based on amino acid sequences, overview); Dianthus caryophyllus [Matsuba 2010]
- physiological function (in carnation petals, an acyl-glucose, 1-O-beta-D-vanillyl-glucose, acts as the donor molecule in the glucosyl transfer reaction at the 5 position of anthocyanin); Dianthus caryophyllus [Matsuba 2010]

Localisation:
- vacuole; Dianthus caryophyllus [Matsuba 2010]

Source tissue:
- the enzyme expression is restricted to petals, no activity in leaves and stems, overview; Dianthus caryophyllus [Matsuba 2010]
- petal (AA5GT expression and AA5GT activity are restricted to carnation petals that have anthocyanin glucosylated at the 5 position, expression analysis, overview); Dianthus caryophyllus [Nishizaki 2011]
- petal (expression of Dc AA5GT in developing carnation petals is highest at early stages, AA5GT activity and anthocyanin accumulation continue to increase during later stages. Neither Dc AA5GT expression nor AA5GT activity is observed in the petals of mutant carnations, these petals accumulate anthocyanin lacking the glucosyl moiety at the 5 position); Dianthus caryophyllus [Matsuba 2010]

Post-translational modification:
- proteolytic modification (the AA5GT contains 30 additional amino acids at the N terminus deleted in the mature protein); Dianthus caryophyllus [Matsuba 2010]

Subunits:
- x * 55000, SDS-PAGE; Dianthus caryophyllus [Matsuba 2010]

Molecular weight:
- 55000 Da (x * 55000, SDS-PAGE); Dianthus caryophyllus [Matsuba 2010]

pH optimum:
- 5; Dianthus caryophyllus [Matsuba 2010]

Temperature optimum:
- 30 °C; Dianthus caryophyllus [Matsuba 2010]

Cloning:
- AA5GT, DNA and amino acid sequence determination and analysis, expression analysis in different varieties; Dianthus caryophyllus [Nishizaki 2011]
- transient expression as GFP-tagged protein in onion epidermal cells in vacuoles and cytosol using the CaMV 35S promoter; Dianthus caryophyllus [Matsuba 2010]

Purification:
- AA5GT protein from carnation petals; Dianthus caryophyllus [Nishizaki 2011]

Names used:
- AA5GT; Dianthus caryophyllus [Matsuba 2010, Nishizaki 2011]
- acyl-glucose-dependent anthocyanin 5-O-glucosyltransferase; Dianthus caryophyllus [Nishizaki 2011]
- acyl-glucose-dependent anthocyanin glucosyltransferase; Dianthus caryophyllus [Nishizaki 2011]
- acyl-glucose-dependent glucosyltransferase; Dianthus caryophyllus [Matsuba 2010]

References:
[Matsuba 2010] Matsuba, Y.; Sasaki, N.; Tera, M.; Okamura, M.; Abe, Y.; Okamoto, E.; Nakamura, H.; Funabashi, H.; Takatsu, M.; Saito, M.; Matsuoka, H.; Nagasawa, K.; Ozeki, Y. A novel glucosylation reaction on anthocyanins catalyzed by acyl-glucose-dependent glucosyltransferase in the petals of carnation and delphinium (2010), Plant Cell, 22, 3374-3389.
[Nishizaki 2011] Nishizaki, Y.; Matsuba, Y.; Okamoto, E.; Okamura, M.; Ozeki, Y.; Sasaki, N. Structure of the acyl-glucose-dependent anthocyanin 5-O-glucosyltransferase gene in carnations and its disruption by transposable elements in some varieties (2011), Mol. Genet. Genomics, 286, 383-394.